# NBAS
Organism: Homo sapiens
Identifier: A2RRP1
Protein name: NBAS subunit of NRZ tethering complex

Regulation collected from pathway and interaction resources:
FOXP3 (Forkhead box protein P3) regulates transcription of NBAS [HTRIdb; PMID 20554955]
TAL1 (T-cell acute lymphocytic leukemia protein 1) induces transcription of NBAS [DoRothEA-A, HTRI, HTRIdb, PAZAR, ReMap, DoRothEA confidence A; PMID 20028976]
Binding partners, no direction known: OLFM2 [HPRD, SPIKE; PMID 16169070]

Intercellular roles and location: intracellular